Caption: Role of RIT1 and MEK Inhibition in the RAS/MAPK PathwayGain-of-function variants in the RIT1 gene allow its GTP-loaded product to evade proteasomal degradation and accumulate at the plasma membrane. Cytosolic RAF is then recruited to the excess RIT1, and this local concentration of RAF is theorized to increase receptor tyrosine kinase signaling more robustly in the RAF/MEK/ERK signaling cascade. This leads to increased transcription of genes involved in cardiac cell growth and the development of hypertrophic cardiomyopathy. MEK inhibitors such as trametinib block this signaling cascade downstream, leading to attenuation of the excessive signaling
Paper: Atrial Septal Defect Surgical Closure Following Trametinib Utilization in Noonan Syndrome–Associated Hypertrophic Cardiomyopathy. Camden Hebson, et al. JACC Case Rep. 2026 Apr 01;31(13). PMC13080820, F4
Pathway figure: RIT1 and MEK Inhibition in the RAS/MAPK PathwayGain-of-function variants in the RIT1 gene allow its GTP-loaded product to evade proteasomal degradation and accumulate at the plasma membrane
